Text mining of the figure suggests these Homo sapiens genes: OGT, SRF, TFF2

Caption: OGT has dual effects on liver fibrosis. (1) Hepatic stellate cell (HSC) is the key to activating liver fibrosis. After liver injury, SRF interacts with MRTFA to promote liver fibrosis. SRF suppresses this process when it is modified by O-GlcNAcylation. (2) OGT-deficient hepatocytes can secrete TFF2, which promotes HSC activation via the PDGFRβ pathway. Similarly, collagen modified by O-GlcNAcylation also promotes HSC activation and enhances fibrosis. (3) The O-GlcNAcylation modification of ASCT2 promotes the decomposition of Gln, thus promoting the development of liver fibrosis
Paper: Biological Functions and Potential Therapeutic Significance of O-GlcNAcylation in Hepatic Cellular Stress and Liver Diseases. Zun Mao, et al. Cells. 2024 May;13(10). PMC11119800, F4
Pathway figure: OGT has dual effects on liver fibrosis
